Transport systems of one family in the Transporter Classification Database (Holins).

Putative holin of 95 aas and 3 TMSs
  Example: Putative holin of Sideroxydans lithotrophicus [β-Proteobacteria]
  Protein: D5CUC3 - Holin - Sideroxydans lithotrophicus (strain ES-1) - 3 TMS

DUF4063 family protein of 77 aas and 2 TMSs, N- and C-terminal.
  Example: DUF4063 family protein of Arsenophonus nasoniae [γ-Proteobacteria]
  Protein: D2TWG5 - Phage membrane protein - Arsenophonus nasoniae (son-killer infecting Nasonia vitripennis) - 2 TMS

Holin of 109 aas and 2 or 3 TMSs
  Example: Holin of Desulfovibrio sp. A2 [δ-Proteobacteria]
  Protein: G2HDC3 - Holin - Desulfovibrio sp. A2 - 2 TMS

Hypothetical protein of 119 aas and 2 or 3 TMSs
  Example: Hypothetical protein of Biophila wadsworthia [δ-Proteobacteria]
  Protein: E5Y2I3 - Putative uncharacterized protein - Bilophila wadsworthia 3_1_6 - 3 TMS

Putative holin of 92 aas and 3 TMSs
  Example: Putative holin of Cardiobacterium hominis [γ-Proteobacteria]
  Protein: C8NAW3 - Lipoprotein - Cardiobacterium hominis ATCC 15826 - 3 TMS

Putative holin of 87 aas and 3 TMSs
  Example: Putative holin of Sideroxydans lithotrophicus [β-Proteobacteria]
  Protein: D5CT34 - Putative phage-related membrane protein - Sideroxydans lithotrophicus (strain ES-1) - 3 TMS

Putative holin of 107 aas and 2 TMSs
  Example: Putative holin of Rhodanobacter sp. [γ-Proteobacteria]
  Protein: G4FVE2 - Uncharacterized protein - Rhodanobacter sp. 2APBS1 - 2 TMS

Together, these records describe The 2 or 3 TMS Putative Holin (2/3 Holin) Family (TC 1.E.33).